# HOXC11 (homeobox C11)

Organism: Homo sapiens
Source: CollecTRI2
Regulator class: DNA-binding transcription factor
Content: signed links from curated resources and from text mining of abstracts (ExTRI2); counts in brackets are statements of an increase or a decrease

Activated targets (4):
- LCT (lactase): ExTRI2, HTRI, TRRUST, TFactS, GOA, GEREDB, DoRothEA_A (4 up, 0 down); PMID 9582375
- S100B (S100 calcium binding protein B): ExTRI2, TRRUST, SIGNOR, GEREDB (8 up, 0 down); PMID 20145129, 17488478, 21654685
- HOTAIR (HOX transcript antisense RNA): ExTRI2 (3 up, 0 down); PMID 34630664, 28846832, 32268280
- SPHK1 (sphingosine kinase 1): ExTRI2; PMID 36823149

Repressed targets (2):
- CD24 (CD24 molecule): ExTRI2 (0 up, 2 down); PMID 24648347
- PAWR (pro-apoptotic WT1 regulator): ExTRI2, NTNU Curated (0 up, 3 down); PMID 24648347

Targets with no sign in the literature, given a positive sign by the database's default rules (1):
- PSAP (prosaposin): ExTRI2; PMID 26341737
